alanyl-4-methoxy-2-naphthylamide
Ovis aries, Comparative Toxicogenomics Database, MeSH C115761

Interactions in context:
- ANPEP protein results in increased metabolism of alanyl-4-methoxy-2-naphthylamide (PMID 11732752)
